Methylation: reactions of human microbiome metabolites (part 2 of 2)

Source: MiMeDB, the Microbial Metabolites Database

Reactions (main precursor => main product):
S-Adenosylmethionine => S-Adenosylhomocysteine; enzyme: tRNA (cytidine-2'-O-)-methyltransferase TrmJ; found in 30 microbes, among them Sulfolobus acidocaldarius, Methanocaldococcus jannaschii, Pseudomonas aeruginosa, Escherichia coli, Yersinia enterocolitica, Yersinia pestis, Klebsiella pneumoniae, Cronobacter sakazakii, Citrobacter koseri, Shigella flexneri, Salmonella enterica, Sodalis glossinidius, Shigella boydii, Shigella dysenteriae, Shigella sonnei, pseudotuberculosis, Pectobacterium atrosepticum, Photorhabdus luminescens; source RHEA
S-Adenosylmethionine => S-Adenosylhomocysteine; enzyme: tRNA (cytidine/uridine/adenosine-2'-O-)-methyltransferase TrmJ; found in 28 microbes, among them Pseudomonas aeruginosa, Escherichia coli, Yersinia enterocolitica, Yersinia pestis, Klebsiella pneumoniae, Cronobacter sakazakii, Citrobacter koseri, Shigella flexneri, Salmonella enterica, Sodalis glossinidius, Shigella boydii, Shigella dysenteriae, Shigella sonnei, pseudotuberculosis, Pectobacterium atrosepticum, Photorhabdus luminescens; source RHEA
S-Adenosylmethionine => S-Adenosylhomocysteine; enzyme: Multisite-specific tRNA:(cytosine-C(5))-methyltransferase; found in 2 microbes, among them Saccharomyces cerevisiae, Schizosaccharomyces pombe; source RHEA
S-Adenosylmethionine => S-Adenosylhomocysteine; enzyme: Multisite-specific tRNA:(cytosine-C(5))-methyltransferase trm4a; found in 1 microbe, among them Schizosaccharomyces pombe; source RHEA
S-Adenosylmethionine => S-Adenosylhomocysteine; enzyme: tRNA (cytosine(48)-C(5))-methyltransferase; found in 2 microbes, among them Methanocaldococcus jannaschii, Saccharomyces cerevisiae; source RHEA
S-Adenosylmethionine => S-Adenosylhomocysteine; enzyme: Multisite-specific tRNA:(cytosine-C(5))-methyltransferase; found in 1 microbe, among them Saccharomyces cerevisiae; source RHEA
S-Adenosylmethionine => S-Adenosylhomocysteine; enzyme: tRNA (cytosine(38)-C(5))-methyltransferase; found in 1 microbe, among them Schizosaccharomyces pombe; source RHEA
S-Adenosylmethionine => S-Adenosylhomocysteine; enzyme: tRNA (cytidine(56)-2'-O)-methyltransferase; found in 45 microbes, among them Methanosaeta thermophila, Cenarchaeum symbiosum, Thermofilum pendens, Hyperthermus butylicus, labreanum, marisnigri, Staphylothermus marinus, Methanococcus maripaludis, Metallosphaera sedula, Methanobrevibacter smithii, Methanococcus vannielii, Methanococcus aeolicus, Methanoregula boonei, Ignicoccus hospitalis, Nitrosopumilus maritimus, Halobacterium salinarum, Methanothermobacter thermautotrophicus, Archaeoglobus fulgidus, Pyrococcus horikoshii, Methanocella arvoryzae, Methanococcoides burtonii, Haloquadratum walsbyi, Methanospirillum hungatei, Methanosphaera stadtmanae, Natronomonas pharaonis, Methanosarcina barkeri, Methanocaldococcus jannaschii, Thermococcus kodakarensis, Haloarcula marismortui, Picrophilus torridus, Sulfolobus acidocaldarius, Methanosarcina mazei, Methanosarcina acetivorans, Methanopyrus kandleri, Pyrococcus furiosus, Sulfolobus tokodaii, Thermoplasma volcanium, Sulfolobus solfataricus, Thermoplasma acidophilum, Pyrococcus abyssi, Aeropyrum pernix; source RHEA
S-Adenosylmethionine => S-Adenosylhomocysteine; enzyme: tRNA (cytidine(34)-2'-O)-methyltransferase; found in 26 microbes, among them Burkholderia cenocepacia, Aeromonas hydrophila, Acidovorax sp. JS42, Lactococcus lactis, Burkholderia pseudomallei, Beijerinckia indica, Shewanella piezotolerans, glucosotrophus, asymbiotica, Starkeya novella, Bacillus subtilis, Escherichia coli, Geobacillus stearothermophilus, Haemophilus influenzae, Mycoplasma genitalium, Listeria innocua, Synechocystis sp. PCC 6803, Mycoplasma pneumoniae, Lactobacillus gasseri, Burkholderia ambifaria, Polaromonas sp. JS666, Saccharophagus degradans, Streptococcus pyogenes, Listeria monocytogenes, Yersinia pestis; source RHEA
S-Adenosylmethionine => S-Adenosylhomocysteine; enzyme: 23S rRNA (uridine(2479)-2'-O)-methyltransferase; found in 1 microbe, among them Streptomyces viridochromogenes; source RHEA
S-Adenosylmethionine => S-Adenosylhomocysteine; enzyme: 23S rRNA (guanine(2535)-N(1))-methyltransferase; found in 1 microbe, among them Streptomyces viridochromogenes; source RHEA
S-Adenosylmethionine => S-Adenosylhomocysteine; enzyme: tRNA (uracil-O(2)-)-methyltransferase; found in 12 microbes, among them Schizosaccharomyces pombe, Saccharomyces cerevisiae, Aspergillus oryzae, Fusarium graminearum, Aspergillus fumigatus, Aspergillus nidulans, Debaryomyces hansenii, Yarrowia lipolytica, Kluyveromyces lactis, Candida glabrata, Eremothecium gossypii, Neurospora crassa; source RHEA
S-Adenosylmethionine => S-Adenosylhomocysteine; enzyme: tRNA (guanine(10)-N2)-dimethyltransferase; found in 5 microbes, among them Methanothermobacter thermautotrophicus, Archaeoglobus fulgidus, Methanothermococcus thermolithotrophicus, Methanocaldococcus jannaschii, Pyrococcus abyssi; source RHEA
S-Adenosylmethionine => S-Adenosylhomocysteine; enzyme: tRNA (guanine(10)-N2)-methyltransferase; found in 2 microbes, among them Schizosaccharomyces pombe, Saccharomyces cerevisiae; source RHEA
S-Adenosylmethionine => S-Adenosylhomocysteine; enzyme: tRNA (guanine(26)-N(2)/guanine(27)-N(2))-dimethyltransferase; found in 1 microbe, among them Aquifex aeolicus; source RHEA
S-Adenosylmethionine => S-Adenosylhomocysteine; enzyme: tRNA (guanine(26)-N(2))-dimethyltransferase; found in 55 microbes, among them Pyrobaculum islandicum, labreanum, marisnigri, Pyrobaculum calidifontis, Methanococcus maripaludis, Pyrobaculum arsenaticum, Metallosphaera sedula, Methanobrevibacter smithii, Methanococcus aeolicus, Methanoregula boonei, Halobacterium salinarum, Thermoproteus neutrophilus, Thermococcus onnurineus, Methanosphaerula palustris, Halorubrum lacusprofundi, Sulfolobus islandicus, Thermococcus gammatolerans, Methanothermobacter thermautotrophicus, Archaeoglobus fulgidus, Pyrococcus horikoshii, Pyrococcus woesei, Thermoplasma acidophilum, Pyrococcus furiosus, Methanococcoides burtonii, Haloquadratum walsbyi, Methanospirillum hungatei, Methanosphaera stadtmanae, Natronomonas pharaonis, Methanosarcina barkeri, Sulfolobus acidocaldarius, Methanocaldococcus jannaschii, Thermococcus kodakarensis, Haloarcula marismortui, Methanosarcina mazei, Methanosarcina acetivorans, Methanopyrus kandleri, Pyrobaculum aerophilum, Sulfolobus tokodaii, Thermoplasma volcanium, Sulfolobus solfataricus, Pyrococcus abyssi, Aeropyrum pernix, Saccharomyces cerevisiae, Encephalitozoon cuniculi, Schizosaccharomyces pombe; source RHEA
S-Adenosylmethionine => S-Adenosylhomocysteine; enzyme: tRNA (adenine(22)-N(1))-methyltransferase; found in 1 microbe, among them Bacillus subtilis; source RHEA
S-Adenosylmethionine => S-Adenosylhomocysteine; enzyme: tRNA (adenine(9)-N1)-methyltransferase; found in 2 microbes, among them Sulfolobus acidocaldarius, Thermococcus kodakarensis; source RHEA
S-Adenosylmethionine => S-Adenosylhomocysteine; enzyme: tRNA (adenine(58)-N(1))-methyltransferase TrmI; found in 16 microbes, among them Mycobacterium tuberculosis, Thermus thermophilus, Schizosaccharomyces pombe, Cryptococcus neoformans, Saccharomyces cerevisiae, Aspergillus oryzae, Aspergillus fumigatus, Candida albicans, Debaryomyces hansenii, Yarrowia lipolytica, Kluyveromyces lactis, Candida glabrata, Eremothecium gossypii; source RHEA
S-Adenosylmethionine => S-Adenosylhomocysteine; enzyme: tRNA (guanine(9)-/adenine(9)-N1)-methyltransferase; found in 14 microbes, among them Thermococcus kodakarensis, Schizosaccharomyces pombe, Cryptococcus neoformans, Saccharomyces cerevisiae, Fusarium graminearum, Aspergillus fumigatus, Candida albicans, Aspergillus nidulans, Debaryomyces hansenii, Yarrowia lipolytica, Kluyveromyces lactis, Candida glabrata, Eremothecium gossypii; source RHEA
S-Adenosylmethionine => S-Adenosylhomocysteine; enzyme: tRNA1(Val) (adenine(37)-N6)-methyltransferase; found in 128 microbes, among them Aeromonas hydrophila, Shewanella sp. ANA-3, Gramella forsetii, Escherichia coli, Yersinia enterocolitica, Shewanella sp. W3-18-1, Shewanella amazonensis, Shewanella baltica, Actinobacillus pleuropneumoniae, Shewanella loihica, Aeromonas salmonicida, Yersinia pestis, Enterobacter sp. 638, Shewanella putrefaciens, Flavobacterium johnsoniae, Haemophilus influenzae, Flavobacterium psychrophilum, Bacteroides vulgatus, Parabacteroides distasonis, Klebsiella pneumoniae, Actinobacillus succinogenes, pseudotuberculosis, Cronobacter sakazakii, Vibrio campbellii, Citrobacter koseri, Shewanella sediminis, Serratia proteamaculans, Shewanella pealeana, Salmonella enterica, Shewanella halifaxensis, Haemophilus somnus, Shewanella woodyi, Porphyromonas gingivalis, Shigella boydii, tasmaniensis, Proteus mirabilis, Vibrio fischeri, Aliivibrio salmonicida, Escherichia fergusonii, Vibrio splendidus, Shewanella piezotolerans, Haemophilus parasuis, Vibrio cholerae, Tolumonas auensis, Edwardsiella ictaluri, Aggregatibacter aphrophilus, Dickeya dadantii, Dickeya zeae, Pectobacterium carotovorum, Dyadobacter fermentans, heparinus, Shewanella frigidimarina, Shewanella sp. MR-4, Shewanella sp. MR-7, Shigella flexneri, Trichodesmium erythraeum, Cytophaga hutchinsonii, Shewanella denitrificans, Pseudoalteromonas atlantica, Shigella dysenteriae, Pseudoalteromonas haloplanktis, Shigella sonnei, Bacteroides fragilis, succiniciproducens, Pectobacterium atrosepticum, Photobacterium profundum, Vibrio vulnificus, Photorhabdus luminescens, Vibrio parahaemolyticus, thetaiotaomicron, Shewanella oneidensis, Pasteurella multocida; source RHEA
S-Adenosylmethionine => S-Adenosylhomocysteine; enzyme: 18S rRNA (guanine(1575)-N(7))-methyltransferase; found in 1 microbe, among them Saccharomyces cerevisiae; source RHEA
S-Adenosylmethionine => S-Adenosylhomocysteine; enzyme: 25S rRNA (cytosine(2870)-C(5))-methyltransferase; found in 1 microbe, among them Saccharomyces cerevisiae; source RHEA
S-Adenosylmethionine => S-Adenosylhomocysteine; enzyme: 25S rRNA (cytosine(2278)-C(5))-methyltransferase; found in 1 microbe, among them Saccharomyces cerevisiae; source RHEA
S-Adenosylmethionine => S-Adenosylhomocysteine; enzyme: 25S rRNA (uridine(2843)-N(3))-methyltransferase; found in 1 microbe, among them Saccharomyces cerevisiae; source RHEA
S-Adenosylmethionine => S-Adenosylhomocysteine; enzyme: 25S rRNA (uridine(2634)-N(3))-methyltransferase; found in 1 microbe, among them Saccharomyces cerevisiae; source RHEA
S-Adenosylmethionine => S-Adenosylhomocysteine; enzyme: 23S rRNA (cytidine-2'-O)-methyltransferase TlyA; found in 3 microbes, among them Campylobacter jejuni, Mycobacterium tuberculosis; source RHEA
S-Adenosylmethionine => S-Adenosylhomocysteine; enzyme: 23S rRNA (cytidine-2'-O)-methyltransferase TlyA; found in 1 microbe, among them Campylobacter jejuni; source RHEA
S-Adenosylmethionine => S-Adenosylhomocysteine; enzyme: 16S/23S rRNA (cytidine-2'-O)-methyltransferase TlyA; found in 2 microbes, among them Mycobacterium tuberculosis; source RHEA
S-Adenosylmethionine => S-Adenosylhomocysteine; enzyme: tRNA (carboxymethyluridine(34)-5-O)-methyltransferase; found in 2 microbes, among them Saccharomyces cerevisiae, Schizosaccharomyces pombe; source RHEA
S-Adenosylmethionine => S-Adenosylhomocysteine; enzyme: 23S rRNA (adenosine(1067)-2'-O)-methyltransferase; found in 3 microbes; source RHEA
S-Adenosylmethionine => S-Adenosylhomocysteine; enzyme: Ribosomal RNA small subunit methyltransferase J; found in 196 microbes, among them Aeromonas hydrophila, Shewanella sp. ANA-3, Magnetococcus marinus, Francisella tularensis, Escherichia coli, Yersinia enterocolitica, Neisseria meningitidis, Shewanella sp. W3-18-1, Shewanella amazonensis, Psychromonas ingrahamii, Marinobacter nauticus, Halorhodospira halophila, Acinetobacter baumannii, Actinobacillus pleuropneumoniae, Shewanella loihica, Aeromonas salmonicida, Yersinia pestis, Stutzerimonas stutzeri, Enterobacter sp. 638, mendocina, Shewanella putrefaciens, Dichelobacter nodosus, Legionella pneumophila, Haemophilus influenzae, Pseudomonas putida, Klebsiella pneumoniae, Pseudomonas aeruginosa, Actinobacillus succinogenes, Marinomonas sp. MWYL1, Shewanella baltica, Ochrobactrum anthropi, pseudotuberculosis, Cronobacter sakazakii, Vibrio campbellii, Citrobacter koseri, Shewanella sediminis, Serratia proteamaculans, Shewanella pealeana, burnetii, Salmonella enterica, Shewanella halifaxensis, Francisella philomiragia, Haemophilus somnus, Shewanella woodyi, Shigella boydii, tasmaniensis, Cellvibrio japonicus, Rhodopseudomonas palustris, Proteus mirabilis, Neisseria gonorrhoeae, Alteromonas mediterranea, Vibrio fischeri, Aliivibrio salmonicida, Coxiella burnetii, Escherichia fergusonii, Vibrio splendidus, Shewanella piezotolerans, Buchnera aphidicola, Haemophilus parasuis, Thioalkalivibrio sp. HL-EbGR7, Laribacter hongkongensis, Azotobacter vinelandii, Pseudomonas fluorescens, Vibrio cholerae, Tolumonas auensis, Edwardsiella ictaluri, Pectobacterium carotovorum, Shewanella frigidimarina, Alkalilimnicola ehrlichii, Shewanella sp. MR-4, Shewanella sp. MR-7, Shigella flexneri, Alcanivorax borkumensis, Shewanella denitrificans, Pseudoalteromonas atlantica, Pseudomonas entomophila, Psychrobacter cryohalolentis, Chromohalobacter salexigens, Saccharophagus degradans, Hahella chejuensis, Thiomicrospira crunogena, Shigella dysenteriae, Pseudoalteromonas haloplanktis, Nitrosococcus oceani, Shigella sonnei, Dechloromonas aromatica, psychrerythraea, Pseudomonas syringae, Psychrobacter arcticus, Idiomarina loihiensis, succiniciproducens; source RHEA
di-mu-Sulfido-diiron(1+) => 5'-Deoxyadenosine; enzyme: Probable dual-specificity RNA methyltransferase RlmN; found in 637 microbes, among them Listeria welshimeri, Burkholderia cenocepacia, Aeromonas hydrophila, Shewanella sp. ANA-3, Magnetococcus marinus, Syntrophobacter fumaroxidans, Acidothermus cellulolyticus, Gramella forsetii, Mycobacterium ulcerans, Clostridium novyi, Francisella tularensis, Mycobacterium smegmatis, Bacillus thuringiensis, Campylobacter fetus, Bifidobacterium adolescentis, Escherichia coli, Pelobacter carbinolicus, Candidatus Ruthia magnifica, Paracoccus denitrificans, Chlorobium phaeobacteroides, Neisseria meningitidis, Yersinia enterocolitica, Azoarcus sp. BH72, Mycobacterium bovis, Shewanella sp. W3-18-1, Shewanella amazonensis, Nocardioides sp. JS614, Psychromonas ingrahamii, Mycobacterium vanbaalenii, Acidovorax citrulli, Marinobacter nauticus, Mycobacterium sp. KMS, bacilliformis, Burkholderia mallei, Desulfovibrio vulgaris, Polaromonas naphthalenivorans, Campylobacter jejuni, Acidovorax sp. JS42, Verminephrobacter eiseniae, Halorhodospira halophila, Prochlorococcus marinus, Streptococcus pyogenes, Lactococcus lactis, Methylibium petroleiphilum, Streptococcus salivarius, Shewanella baltica, Clostridium thermocellum, Acinetobacter baumannii, Actinobacillus pleuropneumoniae, Burkholderia pseudomallei, Rhodobacter sphaeroides, Mycobacterium sp. JLS, Shewanella loihica, Saccharopolyspora erythraea, Herminiimonas arsenicoxydans, thermodenitrificans, Desulfotomaculum reducens, Burkholderia vietnamiensis, Corynebacterium glutamicum, Chlorobium phaeovibrioides, Aeromonas salmonicida, Polynucleobacter necessarius, Mycobacterium gilvum, Yersinia pestis, Stutzerimonas stutzeri, Streptococcus suis, Enterobacter sp. 638, Salinispora tropica, Caldicellulosiruptor saccharolyticus, mendocina, Shewanella putrefaciens, Bradyrhizobium sp. ORS278, Candidatus Vesicomyosocius okutanii, Pelotomaculum thermopropionicum, Bradyrhizobium sp. BTAi1, Dichelobacter nodosus, Vibrio cholerae, Flavobacterium johnsoniae, Acidiphilium cryptum, Geobacter uraniireducens, Synechococcus sp. WH 7803, Synechococcus sp. RCC307, Clostridium botulinum, Legionella pneumophila, Thermotoga petrophila, Staphylococcus aureus, Mycobacterium tuberculosis, Haemophilus influenzae, Roseiflexus sp. RS-1, Sphingomonas wittichii, Brucella ovis, Pseudomonas putida, Psychrobacter sp. PRwf-1, Flavobacterium psychrophilum, Bacteroides vulgatus, Parabacteroides distasonis, Thermosipho melanesiensis, beijerinckii, Nitratiruptor sp. SB155-2, Sulfurovum sp. NBC37-1, Janthinobacterium sp. Marseille, Klebsiella pneumoniae, Alkaliphilus metalliredigens, Sinorhizobium medicae, Pseudomonas aeruginosa, Actinobacillus succinogenes, Marinomonas sp. MWYL1, Kineococcus radiotolerans, Ochrobactrum anthropi, pseudotuberculosis, Bacillus cytotoxicus, Campylobacter curvus, Anaeromyxobacter sp. Fw109-5, Fervidobacterium nodosum, Parvibaculum lavamentivorans, Campylobacter hominis, Xanthobacter autotrophicus, Cronobacter sakazakii, Vibrio campbellii, Roseiflexus castenholzii, amyloliquefaciens, Campylobacter concisus, Citrobacter koseri, Streptococcus gordonii, Arcobacter butzleri, Thermotoga lettingae, Bacillus pumilus, Shewanella sediminis, Serratia proteamaculans, Shewanella pealeana, Azorhizobium caulinodans, Frankia sp. EAN1pec, Dinoroseobacter shibae, Salinispora arenicola, Alkaliphilus oremlandii, Desulfococcus oleovorans, Herpetosiphon aurantiacus, Petrotoga mobilis, Delftia acidovorans, Sorangium cellulosum, Bordetella petrii, Bartonella tribocorum, burnetii, Lachnoclostridium phytofermentans, Brucella canis, Salmonella enterica; source RHEA
S-Adenosylmethionine => S-Adenosylhomocysteine; enzyme: tRNA/tmRNA (uracil-C(5))-methyltransferase; found in 184 microbes, among them Aeromonas hydrophila, Shewanella sp. ANA-3, Campylobacter fetus, Escherichia coli, Yersinia enterocolitica, Azoarcus sp. BH72, Neisseria meningitidis, Shewanella sp. W3-18-1, Shewanella amazonensis, Psychromonas ingrahamii, Campylobacter jejuni, Shewanella baltica, Acinetobacter baumannii, Actinobacillus pleuropneumoniae, Shewanella loihica, Aeromonas salmonicida, Yersinia pestis, Stutzerimonas stutzeri, Enterobacter sp. 638, mendocina, Shewanella putrefaciens, Dichelobacter nodosus, Vibrio cholerae, Haemophilus influenzae, Pseudomonas putida, Nitratiruptor sp. SB155-2, Sulfurovum sp. NBC37-1, Klebsiella pneumoniae, Pseudomonas aeruginosa, Actinobacillus succinogenes, Marinomonas sp. MWYL1, pseudotuberculosis, Campylobacter curvus, Campylobacter hominis, Cronobacter sakazakii, Vibrio campbellii, Campylobacter concisus, Citrobacter koseri, Arcobacter butzleri, Shewanella sediminis, Serratia proteamaculans, Shewanella pealeana, Salmonella enterica, Shewanella halifaxensis, Haemophilus somnus, Shewanella woodyi, Shigella boydii, tasmaniensis, Cellvibrio japonicus, Proteus mirabilis, Neisseria gonorrhoeae, Alteromonas mediterranea, Vibrio fischeri, Aliivibrio salmonicida, Escherichia fergusonii, Vibrio splendidus, Shewanella piezotolerans, Haemophilus parasuis, Campylobacter lari, Nautilia profundicola, Azotobacter vinelandii, Pseudomonas fluorescens, Tolumonas auensis, Edwardsiella ictaluri, Teredinibacter turnerae, Aggregatibacter aphrophilus, Dickeya dadantii, Dickeya zeae, Pectobacterium carotovorum, Shewanella frigidimarina, Shewanella sp. MR-4, Shewanella sp. MR-7, Shigella flexneri, Shewanella denitrificans, Pseudoalteromonas atlantica, Pseudomonas entomophila, Chromohalobacter salexigens, Saccharophagus degradans, Sodalis glossinidius, Sulfurimonas denitrificans, Thiomicrospira crunogena, Shigella dysenteriae, Pseudoalteromonas haloplanktis, Shigella sonnei, Dechloromonas aromatica, psychrerythraea, Pseudomonas syringae, Aromatoleum aromaticum, Idiomarina loihiensis, succiniciproducens, Pectobacterium atrosepticum, Acinetobacter sp. ADP1, Photobacterium profundum, Wolinella succinogenes, Photorhabdus luminescens, Vibrio vulnificus; source RHEA
S-Adenosylmethionine => S-Adenosylhomocysteine; enzyme: Ribosomal RNA large subunit methyltransferase J; found in 2 microbes, among them Haemophilus influenzae, Escherichia coli; source RHEA
S-Adenosylmethionine => S-Adenosylhomocysteine; enzyme: 25S rRNA (adenine(2142)-N(1))-methyltransferase; found in 1 microbe, among them Saccharomyces cerevisiae; source RHEA
S-Adenosylmethionine => S-Adenosylhomocysteine; enzyme: 25S rRNA (adenine(645)-N(1))-methyltransferase; found in 2 microbes, among them Saccharomyces cerevisiae, Schizosaccharomyces pombe; source RHEA
S-Adenosylmethionine => S-Adenosylhomocysteine; enzyme: Ubiquinone biosynthesis O-methyltransferase; found in 247 microbes, among them Burkholderia cenocepacia, Shewanella sp. ANA-3, Yersinia enterocolitica, Azoarcus sp. BH72, Shewanella sp. W3-18-1, Shewanella amazonensis, Acidovorax citrulli, Marinobacter nauticus, bacilliformis, Shewanella baltica, Actinobacillus pleuropneumoniae, Rhodobacter sphaeroides, Burkholderia vietnamiensis, Aeromonas salmonicida, Yersinia pestis, Stutzerimonas stutzeri, Enterobacter sp. 638, Shewanella putrefaciens, Bradyrhizobium sp. ORS278, Vibrio cholerae, Brucella ovis, Pseudomonas putida, Klebsiella pneumoniae, Sinorhizobium medicae, Pseudomonas aeruginosa, Ochrobactrum anthropi, pseudotuberculosis, Parvibaculum lavamentivorans, Cronobacter sakazakii, Vibrio campbellii, Escherichia coli, Citrobacter koseri, Rickettsia canadensis, Serratia proteamaculans, Rickettsia akari, Rickettsia bellii, Shewanella pealeana, Azorhizobium caulinodans, Dinoroseobacter shibae, Burkholderia multivorans, Bartonella tribocorum, burnetii, Neisseria meningitidis, Brucella canis, Salmonella enterica, Brucella suis, Xanthomonas campestris, Caulobacter sp. K31, Shewanella halifaxensis, Xylella fastidiosa, Methylobacterium sp. 4-46, Haemophilus somnus, Acinetobacter baumannii, Leptothrix cholodnii, Burkholderia ambifaria, Burkholderia phymatum, Brucella abortus, Xanthomonas oryzae, Burkholderia phytofirmans, Shigella boydii, tasmaniensis, Rhizobium etli, Rhodopseudomonas palustris, Proteus mirabilis, Vibrio fischeri, Rhizobium leguminosarum, Coxiella burnetii, Escherichia fergusonii, Vibrio splendidus, Methylocella silvestris, Haemophilus parasuis, Caulobacter crescentus, Methylobacterium nodulans, Agrobacterium tumefaciens, Brucella melitensis, Azotobacter vinelandii, Pseudomonas fluorescens, Rhizobium sp. NGR234, Pectobacterium carotovorum, Alkalilimnicola ehrlichii, Maricaulis maris, Shewanella sp. MR-4, Shewanella sp. MR-7, Shigella flexneri, Chelativorans sp. BNC1, Burkholderia xenovorans, Roseobacter denitrificans, Ruegeria sp. TM1040, Pseudomonas entomophila, Psychrobacter cryohalolentis, Saccharophagus degradans, Rhodoferax ferrireducens, Jannaschia sp. CCS1, avium, Sodalis glossinidius, Rhodospirillum rubrum, Hahella chejuensis, Burkholderia thailandensis, Magnetospirillum magneticum, Nitrosospira multiformis, Thiomicrospira crunogena, Shigella dysenteriae; source RHEA
S-Adenosylmethionine => S-Adenosylhomocysteine; enzyme: Ubiquinone biosynthesis O-methyltransferase, mitochondrial; found in 3 microbes, among them Schizosaccharomyces pombe, Candida albicans, Saccharomyces cerevisiae; source RHEA
L-Glutamine => S-Adenosylhomocysteine; enzyme: 50S ribosomal protein L3 glutamine methyltransferase; found in 22 microbes, among them Salmonella enterica, Escherichia coli, anguillarum, Haemophilus influenzae, Yersinia pestis, Shigella dysenteriae, Vibrio fischeri, Neisseria gonorrhoeae, Francisella tularensis, Burkholderia pseudomallei, Bordetella pertussis, Xylella fastidiosa, Bradyrhizobium japonicum, Shewanella oneidensis, Xanthomonas campestris, Pasteurella multocida, Pseudomonas aeruginosa, Neisseria meningitidis, Vibrio cholerae; source RHEA
S-Adenosylmethionine => S-Adenosylhomocysteine; enzyme: Ribosomal RNA small subunit methyltransferase Nep1; found in 22 microbes, among them Methanosaeta thermophila, Pyrobaculum islandicum, Staphylothermus marinus, Pyrobaculum calidifontis, Pyrobaculum arsenaticum, Thermoproteus neutrophilus, Thermococcus onnurineus, Thermococcus sibiricus, Archaeoglobus fulgidus, Pyrococcus horikoshii, Thermococcus kodakarensis, Pyrococcus furiosus, Pyrobaculum aerophilum, Sulfolobus tokodaii, Thermoplasma volcanium, Sulfolobus solfataricus, Thermoplasma acidophilum, Pyrococcus abyssi, Aeropyrum pernix, Schizosaccharomyces pombe, Candida glabrata, Candida albicans; source RHEA
S-Adenosylmethionine => S-Adenosylhomocysteine; enzyme: Ribosomal RNA small subunit methyltransferase Nep1; found in 1 microbe, among them Methanocaldococcus jannaschii; source RHEA
S-Adenosylmethionine => S-Adenosylhomocysteine; enzyme: Sphingolipid C9-methyltransferase; found in 4 microbes, among them Komagataella phaffii, Fusarium graminearum, Candida albicans; source RHEA
L-Cysteine => S-Adenosylhomocysteine; enzyme: Cysteine methyltransferase; found in 1 microbe; source RHEA
S-Adenosylmethionine => S-Adenosylhomocysteine; enzyme: Ribosomal RNA small subunit methyltransferase F; found in 1 microbe, among them Thermus thermophilus; source RHEA
S-Adenosylmethionine => S-Adenosylhomocysteine; enzyme: rRNA methyltransferase 2, mitochondrial; found in 1 microbe, among them Schizosaccharomyces pombe; source RHEA
S-Adenosylmethionine => S-Adenosylhomocysteine; enzyme: rRNA methyltransferase 1, mitochondrial; found in 1 microbe, among them Saccharomyces cerevisiae; source RHEA
S-Adenosylmethionine => S-Adenosylhomocysteine; enzyme: rRNA methyltransferase 1, mitochondrial; found in 2 microbes, among them Schizosaccharomyces pombe, Lachancea kluyveri; source RHEA
S-Adenosylmethionine => S-Adenosylhomocysteine; enzyme: 25S rRNA (cytosine-C(5))-methyltransferase rcm1; found in 2 microbes, among them Schizosaccharomyces pombe; source RHEA
S-Adenosylmethionine => S-Adenosylhomocysteine; enzyme: Protein arginine methyltransferase NDUFAF7 homolog, mitochondrial; found in 3 microbes, among them Schizosaccharomyces pombe, Saccharomyces cerevisiae; source RHEA
S-Adenosylmethionine => S-Adenosylhomocysteine; enzyme: Leucine carboxyl methyltransferase 1; found in 15 microbes, among them Schizosaccharomyces pombe, Cryptococcus neoformans, Saccharomyces cerevisiae, Fusarium graminearum, Ustilago maydis, Aspergillus fumigatus, Candida albicans, Aspergillus nidulans, Debaryomyces hansenii, Yarrowia lipolytica, Kluyveromyces lactis, Candida glabrata, Eremothecium gossypii, Neurospora crassa; source RHEA
S-Adenosylmethionine => S-Adenosylhomocysteine; enzyme: AdoMet-dependent rRNA methyltransferase spb1; found in 15 microbes, among them Schizosaccharomyces pombe, Cryptococcus neoformans, Saccharomyces cerevisiae, Ustilago maydis, Aspergillus fumigatus, Pyricularia oryzae, Candida albicans, Aspergillus nidulans, Debaryomyces hansenii, Yarrowia lipolytica, Kluyveromyces lactis, Candida glabrata, Eremothecium gossypii, Neurospora crassa; source RHEA
S-Adenosylmethionine => S-Adenosylhomocysteine; enzyme: rRNA 2'-O-methyltransferase fibrillarin; found in 1 microbe, among them Saccharomyces cerevisiae; source RHEA
S-Adenosylmethionine => S-Adenosylhomocysteine; enzyme: Bacteriochlorophyllide d C-20 methyltransferase; found in 1 microbe, among them Chlorobium tepidum; source RHEA
L-Glutamine => S-Adenosylhomocysteine; enzyme: rRNA 2'-O-methyltransferase fibrillarin; found in 7 microbes, among them Saccharomyces cerevisiae, Schizosaccharomyces pombe, Debaryomyces hansenii, Candida glabrata, Eremothecium gossypii, Encephalitozoon cuniculi, Neurospora crassa; source RHEA